Transcription factor: TP63 (tumor protein p63)
Species: Homo sapiens
Database: HTRIdb
Content: experimentally verified transcription factor binding to human genes, grouped by technique and paper

Chromatin Immunoprecipitation, PMID 11641404 (1):
- JAG1 (jagged canonical Notch ligand 1)

Chromatin Immunoprecipitation, PMID 16462763 (1):
VDR

Chromatin Immunoprecipitation, PMID 17404570 (3):
SFN, CDKN1A, CLDN20

Chromatin Immunoprecipitation, PMID 17521434 (50):
AACS, AHCYL1, AHR, B4GALT1, BMAL1, CCDC28A, CHN1, CRABP1, CSF1, CYCSP16, DDR1, FBXO32, GPR158, GRB10, HNRNPA3P13, HSF2, IREB2, KLF12, LINC00865, LINC00907, LOC613266, LRMDA, MARK3, MCCC1, ME3,
MRPL42, MXD3, NAPA, NFYBP1, NHSL1-AS1, NOTCH2NLA, NR3C1, PJA2, POF1B, RGS20, RNGTT, SHQ1, SLC22A4, SLC38A4, SPPL2A, STAT6, SYN3, TADA3, TBX20, TTC39A, WFDC12, WIPF1, YTHDF3, ZNF541, ZNRF2

Chromatin Immunoprecipitation, PMID 19340300 (1):
- CDKN2A (cyclin dependent kinase inhibitor 2A)

Chromatin Immunoprecipitation, PMID 19458633 (1):
PPARA

Chromatin Immunoprecipitation, PMID 19861536 (6):
CDK1 CDC25C CCND3 POLD2 ADA FASN

Chromatin Immunoprecipitation, PMID 20972454 (1):
- KLF4 (KLF transcription factor 4)
